Reaction: nitrite (MNXM107) + an aldehyde or ketone (MNXM15794) + H2O2 (MNXM732620) = Nitroalkanes (MNXM588124) + O2 (MNXM735438) + H2O (WATER)
Not balanced or not checked.

The same reaction in each source database:
- ModelSEED: H2O + O2 + Nitroalkanes = H2O2 + H+ + Nitrite + Aldehydes-Or-Ketones

Names: nitroethane oxidase; NAO; RXN-11045.c; nitroalkane oxidase; nitroalkane:oxygen oxidoreductase; nitroethane:oxygen oxidoreductase
EC numbers: 1.7.3.1 (nitroalkane oxidase)
Source identifiers: ModelSEED rxn21341
MetaNetX MNXR175890
